Organism: Bos taurus
Type: enzyme
General function: Involved in nucleic acid binding

Associated metabolites:
trans-Aconitic acid

Protein: CUGBP1 protein (gene CUGBP1, UniProt A7MB95, BMDBP01799)